The α-Helical D-amino Acid Pore-forming (D-PORE) Family (TC 1.D.195)
============================================================

Transporter Classification Database family. Class 1: Channels/Pores; subclass 1.D: Non-Ribosomally Synthesized Channels.

The α-Helical D-Amino Acid Pore-forming (D-PORE) Family Krishnan R et al. 2022 presented a transmembrane pore DpPorA, based on the natural pore PorACj, built from D-amino acid alpha-helical peptides. Using single-channel current recordings, they showed that DpPorA peptides self-assemble into uniform cation-selective pores in lipid membranes and exhibit properties distinct from their L-amino acid counterparts. DpPorA shows resistance to proteases and acts as a functional nanopore sensor to detect cyclic sugars, polypeptides, and polymers. Fluorescence imaging revealed that DpPorA forms well-defined pores in giant unilamellar vesicles, facilitating the transport of hydrophilic molecules. A second D-amino acid peptide based on the polysaccharide transporter Wza forms transient pores, confirming sequence specificity in stable, functional pore formation. Molecular dynamics simulations revealed the specific α-helical packing and surface charge conformation of the D-pores. These findings may aid the design of sophisticated pores for single-molecule sensing related technologies (Krishnan R et al. 2022).